Reaction: Cyanophycin (multi-Larginyl-poli [L--aspartic acid]) polimer (n) [side 1] = Cyanophycin (multi-Larginyl-poli [L--aspartic acid]) polimer (n) [side 2]
Mass and charge balanced. Transport between compartments.

The same reaction in each source database:
- BiGG: Cyanophycin (multi-Larginyl-poli [L--aspartic acid]) polimer (n) [model boundary] = Cyanophycin (multi-Larginyl-poli [L--aspartic acid]) polimer (n) [cytosol]

Names: Precyanphy sink reaction

Source identifiers: BiGG SK_precyanphy_c
MetaNetX MNXR143392
